Ligand: L-Threonine
Organism: Mus musculus

Receptors in cell-cell communication lists:
1. Slc43a1 (Large neutral amino acids transporter small subunit 3): listed by MEBOCOST; metabolite transporter